MNXR155675: D arginine transport via ABC system periplasm

Reaction: D-arginine [side 1] + H(+) [side 1] + ADP [side 1] + phosphate [side 1] = D-arginine [side 2] + ATP [side 1] + H2O [side 1]
Mass and charge balanced. Transport between compartments.

The same reaction in each source database:
- BiGG DARGabcpp (D arginine transport via ABC system periplasm): ADP C10H12N5O10P2 [cytosol] + H+ [cytosol] + Phosphate [cytosol] + D-Arginine [cytosol] = ATP C10H12N5O13P3 [cytosol] + H2O H2O [cytosol] + D-Arginine [periplasm]
